GINsim logical model, repository saran-pankaew/autophagy: Atg_stress_v10 (part 2 of 2)

- Cytochrome C: symbol Cyt_C; levels 0-1. MOMP [1,max] ; positive "Apoptosis Regulation at the Mitochondrial Outer Membrane" PMID : 24453042
- Caspase 9/APAF1 complexe: symbol Caspase9_APAF1_C; levels 0-1. Cyt_C [1,max] ; positive "Caspases: a molecular switch node in the crosstalk between autophagy and apoptosis." PMID : 25285039
- Caspase3/6/7 complexe: symbol Caspase_3_6_7_C; levels 0-1. Caspase9_APAF1_C [1,max] ; positive "Caspases: a molecular switch node in the crosstalk between autophagy and apoptosis." PMID : 25285039
- BIM: symbol BCL2L11; levels 0-1. BCL2L11  JNK [1,max] ; negative Fact : Phopshorilation by JNK prevent the interaction of BIM with BCN1 "Self-consumption: the interplay of autophagy and apoptosis" PMID : 24401948  NFkappaB [1,max] ; negative Fact : downregulation of transcription by NFkappaB "Regulation of autophagy by stress-responsive transcription factors" PMID : 23726895  "The impact of the endoplasmic reticulum protein-folding environment on cancer development" PMID: 25145482 "Mechanisms of ER Stress-Mediated Mitochondrial Membrane Permeabilization" PMID: 20169117
- JNK: symbol MAPK8; levels 0-1. PKD [1,max] ; positive Fact : PKD phosphorilate JNK, activating its pathways. Organism : HEK293 Confidence : 8/10 "DAP kinase regulates JNK signaling by binding and activating protein kinase D under oxidative stress" PMID : 17703233  SQSTM1 [1,max] ; negative Fact : SQSTM1 interact and inhibit MAPK8 (JNK) through its PB1 domain "p62: a versatile multitasker takes on cancer" PMID : 22424619  JIP [1,max] ; positive Kinesin-1 [1,max] ; positive Fact : JIP and Kinesin-1 are activated when Tubulin is hyperacetilated during starvation, allowing them to activated JNK, notably its activity of direupti
- 14-3-3: symbol YWHAB; levels 0-1
- PINK1: levels 0-1. PINK1   MOMP [1,max] ; positive Fact : Dissipation of the ΔΨm caused by MOMP leads to the accumulation of PINK1 (wich is not degraded anymore) on the mytochondry membrane. "Self-consumption: the interplay of autophagy and apoptosis" PMID : 24401948
- PARKIN: symbol PARK2; levels 0-1. PARK2   PINK1 [1,max] ; positive Fact : PARKIN is recruited and phosphorilated by PINK1 "Self-consumption: the interplay of autophagy and apoptosis" PMID : 24401948
- Caspase 8: symbol CASP8; levels 0-1. CASP8   TNF_R_or_DR [1,max] ; positive FLIP [1,max] ; negative Fact : CASP8 is activated be TNF receptors or Death receptors. This activation is competitively inhibited by FLIP activation. "Self-consumption: the interplay of autophagy and apoptosis" PMID : 24401948 "Caspases: a molecular switch node in the crosstalk between autophagy and apoptosis." PMID : 25285039
- DAPK: symbol DAPK1; levels 0-1. DAPK1  ERK [1,max] ; positive Fact : Phosphorilation of DAPK at Ser 735 by ERK increase its catalitic activity. "The Beclin 1 network regulates autophagy and apoptosis" PMID : 21311563  TP53_nuc [1,max] ; positive Fact : Transcription activation of DAPK1 by TP53 "Regulation of autophagy by stress-responsive transcription factors" PMID : 23726895  Ca_cyto [1,max] ; positive Fact : cytosolic calcium can activate DAPK1 "Calcium homeostasis and ER stress in control of autophagy in cancer cells" PMID: 25821797
- ERK_cytosolique: symbol MAP3K; levels 0-1. MAP3K  MAP2K1 [1,max] ; positive Fact : Post-translationnal activation "A Non-canonical MEK_ERK Signaling Pathway Regulates Autophagy via Regulating Beclin 1" PMID : 19520853
- PKD: symbol PRKD1; levels 0-1. PRKD1    DAPK [1,max] ; positive Fact : DAPK phosphorilate PKD, wich increase its kinase activity toward JNK Organism : HEK293 Confidence : 8/10 "DAP kinase regulates JNK signaling by binding and activating protein kinase D under oxidative stress" PMID : 17703233
- MEK: symbol MAP2K1; levels 0-1. PRKA [1,max] ; positive Fact : MAP2K1 (MEK) is a downstream target of PRKA under starvation condition "A Non-canonical MEK_ERK Signaling Pathway Regulates Autophagy via Regulating Beclin 1" PMID : 19520853  RAF [1,max] ; positive Fact : This is a canonical pathway of MAP2K activation. "RAS Interaction with PI3K: More Than Just Another Effector Pathway" PMID : 21779497
- Lysosome production: symbol Lysosome_prod; levels 0-1. TFEB [1,max] ; positive Fact : TFEB activate the transcription of various genes implicated in the production of lysosomes "A Non-canonical MEK_ERK Signaling Pathway Regulates Autophagy via Regulating Beclin 1" PMID : 19520853
- BCL2: levels 0-1. Keap1 [1,max] ; negative Fact : Keap1 et Bcl-2 coprécipite (vice versa). Interaction avec le domaine BH2 de Bcl-2. Cela entraine l'ubiquitination et la degradation de Bcl-2. Correlation inverse entre l'expression proteique de Keap1 et Bcl-2. Anti-oxidant TBHQ disrupt this interaction. Personnal comment : Strong methodology Confidence : 9/10 "INrf2 (Keap1) targets Bcl-2 degradation and controls cellular apoptosis" PMID : 20865015   MAPK8 [1,max] ; negative Fact : MAPK8 (JNK) both prevent the interaction of BCL2 with BECN1 and prevent its antiapoptotic action "Self-consumption: the interplay of
- H2O2: levels 0-1. "The IP3 receptor–mitochondria connection in apoptosis and autophagy" PMID: 21146562
- MTOR_C2: levels 0-1. TSC2 [1,max] ; positive "The PTEN–PI3K pathway of feedbacks and cross-talks" PMID : 18794886
- BID: levels 0-1. CASP8 [1,max] ; positive Fact : BID is cleaved by caspase 8, and its cleaved form can activate MOMP through BAX and BAK. "Fractional killing arises from cell‐to‐cell variability in overcoming a caspase activity threshold" PMID: 25953765
- FLIP: levels 0-1. [CORRECTED 2026-09: FLIP now downstream of NFkappaB, not TNF_R_or_DR directly - FLIP/CFLAR is an NF-kB target gene induced after receptor engagement (Micheau & Tschopp 2003; Kreuz 2001), not simultaneous with it.]   "Caspases: a molecular switch node in the crosstalk between autophagy and apoptosis." PMID : 25285039
- RAS: levels 0-1. SOS [1,max] ; positive Fact : RAS is activated by SOS, following RTKs activation. "RAS Interaction with PI3K: More Than Just Another Effector Pathway" PMID : 21779497
- RAF: levels 0-1. RAS [1,max] ; positive Fact : Activated RAS activates RAF "RAS Interaction with PI3K: More Than Just Another Effector Pathway" PMID : 21779497
- SOS: levels 0-1. GRB2 [1,max] ; positive Fact : when GRB2 is bound to RTK, it activates SOS. "RAS Interaction with PI3K: More Than Just Another Effector Pathway" PMID : 21779497
- GRB2: levels 0-1. RTK [1,max] ; positive Fact : Ligand bound RTK bind GRB2 "RAS Interaction with PI3K: More Than Just Another Effector Pathway" PMID : 21779497
- GAB: levels 0-1. GRB2 [1,max] ; positive Fact : When GRB2 is bound to RTK, it can bind GAB. "RAS Interaction with PI3K: More Than Just Another Effector Pathway" PMID : 21779497
- EGFR: levels 0-1. Growth_factor [1,max] ; positive Fact: Receptor Tyrosine Kinases are activated by binding of growth factors "RAS Interaction with PI3K: More Than Just Another Effector Pathway" PMID : 21779497
- Insuline: levels 0-1; fixed
- JIP: levels 0-1. Tubulin [1,max] ; positive Fact : Tubulin hyperacitaltion is required for the activity of JIP toward JNK "Starvation-induced Hyperacetylation of Tubulin Is Required for the Stimulation of Autophagy by Nutrient Deprivation" PMID: 20484055
- Kinesin_1: levels 0-1. Tubulin [1,max] ; positive Fact : Tubulin acetilation is required for kinesin-1 to bind MAPK8 and activate it. "Starvation-induced Hyperacetylation of Tubulin Is Required for the Stimulation of Autophagy by Nutrient Deprivation" PMID: 20484055
- Tubulin: levels 0-1. AA_Starvation [1,max] ; positive Fact : During starvation, Tubulin is hyperacetylated, changing its conformation and modulating its protein environement. "Starvation-induced Hyperacetylation of Tubulin Is Required for the Stimulation of Autophagy by Nutrient Deprivation" PMID: 20484055
- WIPI-1: symbol WIPI_1; levels 0-1. PI3P [1,max] ; positive Fact : WIPI-1 bind to PI3P produced by PIK3C3 and participate in autophagosome formation. "Calcium-permeable ion channels in control of autophagy and cancer." PMID: 24106480
- SP1: levels 0-1. mRNA_SP1 [1,max] ; positive "Sp1 is involved in H2O2-induced PUMA gene expression and apoptosis in colorectal cancer cells" PMID: 18811981 "Sp1 and p73 activate PUMA following serum starvation" PMID: 18579560
- mRNA_BBC3: levels 0-1. SP1 [1,max] ; positive Fact : SP1 and BBC3 seems to mediate apoptosis when ROS levels are high. SP1 is a transcription factor of BBC3. MRNA_BBC3 increase when H2O2 level is high, and silencing of SP1 suppress this effect. "Sp1 is involved in H2O2-induced PUMA gene expression and apoptosis in colorectal cancer cells" PMID: 18811981 "Sp1 and p73 activate PUMA following serum starvation" PMID: 18579560
- ER_stress: levels 0-1. Glucose_starv [1,max] ; positive O_stress [1,max] ; positive  AA_Starvation [1,max] ; positive Fact : During AA starv, UPR is triggered "ATF4-dependent transcription mediates signaling of amino acid limitation." PMID: 19800252
- Glucose_starvation: symbol Glucose_starv; levels 0-1; fixed
- Ca_cyto: levels 0-1. ER_stress [1,max] ; positive Fact : During ER_stress, Calcium is released in the cytosole, wich activate CAMKKB and DAPK1 "Calcium homeostasis and ER stress in control of autophagy in cancer cells" PMID: 25821797
- CAMKKB: levels 0-1. Ca_cyto [1,max] ; positive Fact : cytosolic Calcium can activate CAMMKB, wich activates PRKA "Calcium homeostasis and ER stress in control of autophagy in cancer cells" PMID: 25821797
- IRE1: levels 0-1. ER_stress [1,max] ; positive Fact : IRE1 is activated by ER_stress "Calcium homeostasis and ER stress in control of autophagy in cancer cells" PMID: 25821797
- IP3R: levels 0-1. ER_stress [1,max] ; positive Fact : During ER-stre, IP3R is placed in front of VDAC mitochondrial channels, hence they transfer Calcium to the mitochondria. They also release some calcium in the cytoplasm. "The IP3 receptor–mitochondria connection in apoptosis and autophagy" PMID: 21146562
- IP3R in phase with VDAC: symbol IP3R_VDAC; levels 0-1. IP3R [1,max] ; positive Fact : when the VDAC and IP3R at in front of each other and IP3R is activated, Ca is transfered to the mitochondria "The IP3 receptor–mitochondria connection in apoptosis and autophagy" PMID: 21146562
- Mitochondrial_overcharge: symbol Mito_overcharge; levels 0-1. IP3R_VDAC [1,max] ; positive Fact : Transfer of Ca in the mitochondria through IP3R and VDAC overactivate mitochondria, thus gradually damaging it and producing ROS. "The IP3 receptor–mitochondria connection in apoptosis and autophagy" PMID: 21146562
- mRNA_CHOP: levels 0-1. ATF4 [1,max] ; positive Fact : CHOP transcription is increased during ER stress, because of ATF4 transcription factor. "The impact of the endoplasmic reticulum protein-folding environment on cancer development" PMID: 25145482 "Mechanisms of ER Stress-Mediated Mitochondrial Membrane Permeabilization" PMID: 20169117
- CHOP: levels 0-1. mRNA_CHOP [1,max] ; positive Fact : when chop is activated, it can induce the transcription of BCL2L11 "Mechanisms of ER Stress-Mediated Mitochondrial Membrane Permeabilization" PMID: 20169117 "The impact of the endoplasmic reticulum protein-folding environment on cancer development" PMID: 25145482
- mRNA_BCL2: levels 0-1
- mRNA_BCL2L11: levels 0-1. "Mechanisms of ER Stress-Mediated Mitochondrial Membrane Permeabilization" PMID: 20169117 "The impact of the endoplasmic reticulum protein-folding environment on cancer development" PMID: 25145482
- CHOP_sustained: levels 0-1. CHOP [1,max] ; positive Fact: during prolonged ER stress, it seems that the sustained activity of CHOP allow BCL2L11 to escpae from its inhibition (notably MAPK8) "Mechanisms of ER Stress-Mediated Mitochondrial Membrane Permeabilization" PMID: 20169117 "The impact of the endoplasmic reticulum protein-folding environment on cancer development" PMID: 25145482
- ROMO1: levels 0-1
- mRNA_ROMO1: levels 0-1
- mRNA_ATF4: levels 0-1. EIF2AK3 [1,max] ; positive Fact : During UPR, ATF4 expression is induced by PERK (and also by GCN2). "ATF4-dependent transcription mediates signaling of amino acid limitation." PMID: 19800252
- ATF4: levels 0-1
- mRNA_SP1: levels 0-1. H2O2 [1,max] ; positive Fact : SP1 mRNA level increase when H202 levels are high. "Sp1 is involved in H2O2-induced PUMA gene expression and apoptosis in colorectal cancer cells" PMID: 18811981 "Sp1 and p73 activate PUMA following serum starvation" PMID: 18579560
- SP1_sustained: levels 0-1
- DNA_damage: levels 0-1; fixed
- CDKN2A: levels 0-1
- p21_sustained: levels 0-1
- Senescence: levels 0-1
- Autophagy: levels 0-1
- SQSTM1: levels 0-1
- Autophagy_sustained: levels 0-1

Logical rules
- Apoptosis: level 1 if Caspase_3_6_7_C; otherwise 0
   inputs: Caspase3/6/7 complexe (activates)
- Proliferation: level 1 if EIF4E and Cell_cycle; otherwise 0
   inputs: Cell_cycle (activates), eIF4E (activates)
- Nrf2: level 1 if not KEAP1 and not GSK3A and EIF2AK3; otherwise 0
   inputs: GSK-3 (inhibits), PERK (activates), Keap1 (inhibits)
- Keap1: level 1 if not SQSTM1; otherwise 0
   inputs: SQSTM1 (inhibits), H2O2 (inhibits), O_stress (inhibits), p21_CDKN1A_waf1 (inhibits)
- GSK-3: level 1 if not AKT1 and not RPS6KB1; otherwise 0
   inputs: S6K (inhibits), Akt (inhibits)
- Nqo1: level 1 if NFE2L2; otherwise 0
   inputs: Nrf2 (activates)
- LKB1: level 1 if ATM; otherwise 0
   inputs: ATM (activates)
- ATM: level 1 if O_stress; level 1 if O_stress or DNA_damage; otherwise 0
   inputs: DNA_damage (activates), O_stress (activates)
- Ulk_Complexe: level 1 if ATG13 and ULK1 and RB1CC1 and TRAF6; otherwise 0
   inputs: TRAF6 (activates), Atg13 (activates), FIP200 (activates), Ulk1 (activates)
- p21_CDKN1A_waf1: level 1 if TP53_nuc; otherwise 0
   inputs: p53_nuclear (activates)
- p53_nuclear: level 1 if NQO1 and not MDM2 and not FOXO; otherwise 0
   inputs: Mdm2 (inhibits), FOXO (inhibits), Nqo1 (activates)
- FOXO: level 1 if O_stress and (not AKT1 or MAPK8); otherwise 0
   inputs: JNK (inhibits), O_stress (activates), Akt (inhibits)
- mTor_C1: level 1 if RPTOR and RHEB and not FKBP8; otherwise 0
   inputs: FKBP38 (inhibits), Raptor (activates), Rheb (activates)
- Atg13: level 1 if not MTOR; otherwise 0
   inputs: mTor_C1 (inhibits)
- FIP200: level 1 if not TP53_cyto; otherwise 0
   inputs: p53_cyto (inhibits)
- p53_cyto: level 1 if NQO1 and not MDM2 and FOXO and not AA_Starvation; otherwise 0
   inputs: AA_Starvation (inhibits), Mdm2 (inhibits), FOXO (activates), Nqo1 (activates)
- Ulk1: level 1 if PRKA and not MTOR; otherwise 0
   inputs: AMPK (activates), mTor_C1 (inhibits)
- AMPK: level 1 if (STK11 or CAMKKB or AA_Starvation or not Growth_factor) and not ULK1; otherwise 0
   inputs: AA_Starvation (activates), LKB1 (activates), Growth_factor (inhibits), Ulk1 (inhibits), CAMKKB (activates)
- PERK: level 1 if ER_stress; otherwise 0
   inputs: ER_stress (activates)
- Raptor: level 1 if not PRKA and RRAGA; otherwise 0
   inputs: AMPK (inhibits), RagA_and_B (activates)
- TSC2_C: level 1 if PRKA and not AKT1; otherwise 0
   inputs: AMPK (activates), Akt (inhibits)
- AMBRA1: level 1 if ULK1 and not MTOR and not Caspase_3_6_7_C; otherwise 0
   inputs: Ulk1 (activates), mTor_C1 (inhibits), Caspase3/6/7 complexe (inhibits)
- Mdm2: level 1 if (NFE2L2 or AKT1) and not ATM; otherwise 0
   inputs: Nrf2 (activates), ATM (inhibits), Akt (activates)
- Bcl2_BECN1_complexe: level 1 if not MAP3K and not MAPK8 and not DAPK1 and BECN1 and BCL2 and not BBC3; otherwise 0
   inputs: JNK (inhibits), BCL2 (activates), Puma (inhibits), ERK_cytosolique (inhibits), Beclin1 (activates), DAPK (inhibits)
- Beclin1: level 1 if not BCL2_BECN1_C and Ulk_C and AMBRA1 and TRAF6 and not BCL2L11 and not Caspase_3_6_7_C and not YWHAB; otherwise 0
   inputs: TRAF6 (activates), Ulk_Complexe (activates), AMBRA1 (activates), Bcl2_BECN1_complexe (inhibits), 14-3-3 (inhibits), BIM (inhibits), Caspase3/6/7 complexe (inhibits)
- Akt: level 1 if (PIK3CA and not PPP2R) or (MTOR_C2 and PIK3CA); otherwise 0
   inputs: PI3K_C1 (activates), PP2A (inhibits), MTOR_C2 (activates)
- PI3K_C1: level 1 if not PTEN and not IKBKB and (EGFR or GAB or RAS or PDGFRA or IRS1); otherwise 0
   inputs: IKBKB (inhibits), IRS1 (activates), RAS (activates), PTEN (inhibits), GAB (activates), EGFR (activates), PDGFRA_and_B (activates)
- RagA_and_B: level 1 if not AA_Starvation or Autop_digestion; otherwise 0
   inputs: AA_Starvation (inhibits), Autop_digestion (activates)
- Atg14L: level 1 if BECN1; otherwise 0
   inputs: Beclin1 (activates)
- VPS34: level 1 if BECN1 and (ATG14 or UVRAG); otherwise 0
   inputs: Atg14L (activates), Beclin1 (activates), UVRAG_Free (activates)
- Rab7: level 1 if UVRAG and MON1A; otherwise 0
   inputs: Mon1_Ccz1_C (activates), UVRAG_Free (activates)
- UVRAG_Free: level 1 if BECN1; otherwise 0
   inputs: Beclin1 (activates)
- PI3P: level 1 if PIK3C3; otherwise 0
   inputs: VPS34 (activates)
- LC3-II: level 1 if ATG3; otherwise 0
   inputs: Atg3 (activates)
- Atg3: level 1 if Atg16L_Atg5_Atg12; otherwise 0
   inputs: Atg16L_Atg5_Atg12 (activates)
- S6K: level 1 if MTOR; otherwise 0
   inputs: mTor_C1 (activates)
- IRS1: level 1 if not RPS6KB1 and Insuline; otherwise 0
   inputs: S6K (inhibits), Insuline (activates)
- PTEN: level 1 if ROCK and not NEDD4; otherwise 0
   inputs: NEDD4-1 (inhibits), ROCK (activates)
- Autophago_synthesis: level 1 if MAP1LC3A_II and WIPI_1; otherwise 0
   inputs: LC3-II (activates), WIPI-1 (activates)
- Autophagosome_maturation: level 1 if RAB7A and Atphgo_form; otherwise 0
   inputs: Rab7 (activates), Autophago_synthesis (activates)
- Rheb: level 1 if not TSC2; otherwise 0
   inputs: TSC2_C (inhibits)
- FKBP38: level 1 if not RHEB; otherwise 0
   inputs: Rheb (inhibits)
- PP2A: level 1 if FOXO; otherwise 0
   inputs: FOXO (activates)
- PDGFRA_and_B: level 1 if not MTOR; otherwise 0
   inputs: mTor_C1 (inhibits)
- eIF4E: level 1 if not EIF4EBP1; otherwise 0
   inputs: 4E-BP1 (inhibits)
- RhoA: level 1 if not PIK3CA; otherwise 0
   inputs: PI3K_C1 (inhibits)
- ROCK: level 1 if RHOA; otherwise 0
   inputs: RhoA (activates)
- NEDD4-1: level 1 if PIK3CA; otherwise 0
   inputs: PI3K_C1 (activates)
- 4E-BP1: level 1 if not MTOR; otherwise 0
   inputs: mTor_C1 (inhibits)
- TRAF6: level 1 if AMBRA1; otherwise 0
   inputs: AMBRA1 (activates)
- TFEB: level 1 if not MTOR and not MAP3K; otherwise 0
   inputs: ERK_cytosolique (inhibits), mTor_C1 (inhibits)
- cMyc: level 1 if not AMBRA1 and not GSK3A and MAP3K; otherwise 0
   inputs: GSK-3 (inhibits), AMBRA1 (inhibits), ERK_cytosolique (activates)
- Mon1_Ccz1_C: level 1 if PI3P; otherwise 0
   inputs: PI3P (activates)
- Atg16L_Atg5_Atg12: level 1 if PI3P; otherwise 0
   inputs: PI3P (activates)
- NFκB: level 1 if not NFKBIA; otherwise 0
   inputs: IκB (inhibits)
- IKBKB: level 1 if TRAF6 or TNF_R_or_DR; otherwise 0
   inputs: TRAF6 (activates), TNF_receptor and trail receptor (activates)
- IκB: level 1 if not IKBKB; otherwise 0
   inputs: IKBKB (inhibits)
- Autop_digestion: level 1 if Atphgo_mat; otherwise 0
   inputs: Autophagosome_maturation (activates)
- pRB: level 1 if p21; level 1 if p21 or CDKN2A; otherwise 0
   inputs: p21_CDKN1A_waf1 (activates), CDKN2A (activates)
- Cell_cycle: level 1 if not pRB; otherwise 0
   inputs: pRB (inhibits)
- Bax: level 1 if not BCL2 and (BID or BCL2L11 or BBC3); otherwise 0
   inputs: BCL2 (inhibits), BID (activates), Puma (activates), BIM (activates)
- Puma: level 1 if (not Atphgo_mat and mRNA_BBC3) or (Atphgo_mat and mRNA_BBC3 and SP1_sustained); otherwise 0
   inputs: SP1_sustained (activates), Autophagosome_maturation (inhibits), mRNA_BBC3 (activates)
- Mitoch permeability: level 1 if BAX and not (PARK2 and Atphgo_mat); otherwise 0
   inputs: PARKIN (inhibits), Autophagosome_maturation (inhibits), Bax (activates)
- Cytochrome C: level 1 if MOMP; otherwise 0
   inputs: Mitoch permeability (activates)
- Caspase 9/APAF1 complexe: level 1 if Cyt_C; otherwise 0
   inputs: Cytochrome C (activates)
- Caspase3/6/7 complexe: level 1 if Caspase9_APAF1_C or CASP8; otherwise 0
   inputs: Caspase 8 (activates), Caspase 9/APAF1 complexe (activates)
- BIM: level 1 if (mRNA_BCL2L11 and not MAPK8 and not Atphgo_mat) or (mRNA_BCL2L11 and CHOP_sustained); otherwise 0
   inputs: JNK (inhibits), mRNA_BCL2L11 (activates), Autophagosome_maturation (inhibits), CHOP_sustained (activates)
- JNK: level 1 if PRKD1 or (Kinesin_1 and JIP) or IRE1; otherwise 0
   inputs: IRE1 (activates), JIP (activates), PKD (activates), Kinesin_1 (activates)
- 14-3-3: level 1 if AKT1; otherwise 0
   inputs: Akt (activates)
- PINK1: level 1 if MOMP; otherwise 0
   inputs: Mitoch permeability (activates)
- PARKIN: level 1 if PINK1; otherwise 0
   inputs: PINK1 (activates)
- Caspase 8: level 1 if TNF_R_or_DR and not FLIP; otherwise 0
   inputs: FLIP (inhibits), TNF_receptor and trail receptor (activates)
- DAPK: level 1 if MAP3K or Ca_cyto; otherwise 0
   inputs: Ca_cyto (activates), ERK_cytosolique (activates)
- ERK_cytosolique: level 1 if O_stress; otherwise 0
   inputs: O_stress (activates)
- PKD: level 1 if DAPK1; otherwise 0
   inputs: DAPK (activates)
- MEK: level 1 if (not PRKA and RAF) or MAP3K; otherwise 0
   inputs: AMPK (activates), RAF (activates), ERK_cytosolique (activates)
- Lysosome production: level 1 if TFEB; otherwise 0
   inputs: TFEB (activates)
- BCL2: level 1 if not KEAP1 and not MAPK8 and mRNA_BCL2; otherwise 0
   inputs: JNK (inhibits), mRNA_BCL2 (activates), Keap1 (inhibits)
- H2O2: level 1 if (not Mito_overcharge and (ROMO1 or (Autophagy_sustained and SQSTM1))) or Mito_overcharge; otherwise 0
   inputs: SQSTM1 (activates), Autophagy_sustained (activates), ROMO1 (activates), Mitochondrial_overcharge (activates)
- MTOR_C2: level 1 if TSC2; otherwise 0
   inputs: TSC2_C (activates)
- BID: level 1 if CASP8; otherwise 0
   inputs: cMyc (activates), Caspase 8 (activates)
- FLIP: level 1 if NFkappaB; otherwise 0
   inputs: NFκB (activates)
- RAS: level 1 if SOS; otherwise 0
   inputs: SOS (activates)
- RAF: level 1 if RAS; otherwise 0
   inputs: RAS (activates)
- SOS: level 1 if GRB2; otherwise 0
   inputs: GRB2 (activates)
- GRB2: level 1 if EGFR; otherwise 0
   inputs: EGFR (activates)
- GAB: level 1 if GRB2; otherwise 0
   inputs: GRB2 (activates)
- EGFR: level 1 if Growth_factor; otherwise 0
   inputs: Growth_factor (activates)
- JIP: level 1 if Tubulin; otherwise 0
   inputs: Tubulin (activates)
- Kinesin_1: level 1 if Tubulin; otherwise 0
   inputs: Tubulin (activates)
- Tubulin: level 1 if AA_Starvation; otherwise 0
   inputs: AA_Starvation (activates)
- WIPI-1: level 1 if PI3P; otherwise 0
   inputs: PI3P (activates)
- SP1: level 1 if mRNA_SP1; otherwise 0
   inputs: mRNA_SP1 (activates)
- mRNA_BBC3: level 1 if SP1 or CHOP_sustained; otherwise 0
   inputs: CHOP_sustained (activates), SP1 (activates)
- ER_stress: level 1 if O_stress or Glucose_starv or AA_Starvation; otherwise 0
   inputs: AA_Starvation (activates), O_stress (activates), Glucose_starvation (activates)
- Ca_cyto: level 1 if ER_stress; otherwise 0
   inputs: ER_stress (activates)
- CAMKKB: level 1 if Ca_cyto; otherwise 0
   inputs: Ca_cyto (activates)
- IRE1: level 1 if ER_stress; otherwise 0
   inputs: ER_stress (activates)
- IP3R: level 1 if ER_stress; otherwise 0
   inputs: ER_stress (activates)
- IP3R in phase with VDAC: level 1 if IP3R; otherwise 0
   inputs: IP3R (activates)
- Mitochondrial_overcharge: level 1 if IP3R_VDAC; otherwise 0
   inputs: IP3R in phase with VDAC (activates)
- mRNA_CHOP: level 1 if ATF4; otherwise 0
   inputs: ATF4 (activates)
- CHOP: level 1 if mRNA_CHOP; otherwise 0
   inputs: mRNA_CHOP (activates)
- mRNA_BCL2: level 1 if not CHOP; otherwise 0
   inputs: CHOP (inhibits)
- mRNA_BCL2L11: level 1 if CHOP or TP53_nuc; otherwise 0
   inputs: p53_nuclear (activates), CHOP (activates)
- CHOP_sustained: level 1 if CHOP; otherwise 0
   inputs: CHOP (activates)
- ROMO1: level 1 if mRNA_ROMO1; otherwise 0
   inputs: mRNA_ROMO1 (activates)
- mRNA_ROMO1: level 1 if not Growth_factor; otherwise 0
   inputs: Growth_factor (inhibits)
- mRNA_ATF4: level 1 if EIF2AK3; otherwise 0
   inputs: PERK (activates)
- ATF4: level 1 if mRNA_ATF4; otherwise 0
   inputs: mRNA_ATF4 (activates)
- mRNA_SP1: level 1 if H2O2; otherwise 0
   inputs: H2O2 (activates)
- SP1_sustained: level 1 if SP1; otherwise 0
   inputs: SP1 (activates)
- CDKN2A: level 1 if ATM; otherwise 0
   inputs: ATM (activates)
- p21_sustained: level 1 if p21; otherwise 0
   inputs: p21_CDKN1A_waf1 (activates)
- Senescence: level 1 if (pRB and p21_sustained) or (pRB and CDKN2A); otherwise 0
   inputs: p21_sustained (activates), pRB (activates), CDKN2A (activates)
- Autophagy: level 1 if Atphgo_form or Atphgo_mat; otherwise 0
   inputs: Autophagosome_maturation (activates), Autophago_synthesis (activates)
- SQSTM1: level 1 if not Autop_digestion; otherwise 0
   inputs: Autop_digestion (inhibits)
- Autophagy_sustained: level 1 if Autophagy; otherwise 0
   inputs: Autophagy (activates)